Type: protein
Organism: Homo sapiens

Curated causal relations that act on it:
AMPK (complex: PRKAB2, PRKAG1, PRKAA2, PRKAA1, PRKAG3, PRKAG2, PRKAB1) up-regulates the activity of [this protein] by phosphorylation at Ser45 (LGIRSSKsAGALEEG).
  Evidence (PMID 30631047; Homo sapiens, HEK-293A cell): Further analysis using an AMPK consensus phosphorylation motif indicated that 32 of these sites are likely direct AMPK phosphorylation sites. We validated one uncharacterized protein, [this protein], and demonstrated that the S45 site of [this protein] can be phosphorylated by AMPK both in vitro and in vivo. Function assay of [this protein] and [this protein] phosphorylation at S45.
  Evidence (PMID 30631047; Homo sapiens): We validated one uncharacterized protein, [this protein], and demonstrated that the S45 site of [this protein] can be phosphorylated by AMPK both in vitro and in vivo. Moreover, [this protein] overexpression was sufficient to promote mitochondrial fission, whereas [this protein] knockout prevented AMPK-mediated mitochondrial fission. These results demonstrate that [this protein] is an effector of AMPK that participates in dynamic regulation of mitochondrial fission and fusion.

Regulated entity: ARMC10
Identifier: Q8N2F6
Protein name: Armadillo repeat-containing protein 10